# Lubimin
KEGG compound C09700

Properties:
Formula: C15H24O2
Exact mass: 236.1776
Mol weight: 236.35

Classification:
Phytochemical compounds > Terpenoids > Sesquiterpenoids (C15) > Others

Cross-references:
CAS: 35951-50-9
PubChem: 11890
ChEBI: 27774
KNApSAcK: C00003163
J-GLOBAL: J18.985E
